Polypeptide chain elongation in Haemophilus influenzae (strain 86-028NP)

Class: Protein biosynthesis

Member: Elongation factor P, gene efp (NTHI0446), UniProt Q4QNL2
  Location: Cytoplasm
  Function: Involved in peptide bond synthesis. Alleviates ribosome stalling that occurs when 3 or more consecutive Pro residues or the sequence PPG is present in a protein, possibly by augmenting the peptidyl transferase activity of the ribosome. Modification of Lys-34 is required for alleviation.
  Evidence for the pathway: by sequence model
